1D-myo-Inositol 3-phosphate + CDP-diacylglycerol <=> 1-Phosphatidyl-1D-myo-inositol 3-phosphate + CMP
KEGG reaction R13328

## Equation
1D-myo-Inositol 3-phosphate + CDP-diacylglycerol <=> 1-Phosphatidyl-1D-myo-inositol 3-phosphate + CMP

## Compounds
  CMP (C00055, C9H14N3O8P)
  CDP-diacylglycerol (C00269, C14H19N3O15P2R2)
  1D-myo-Inositol 3-phosphate (C04006, C6H13O9P)
  1-Phosphatidyl-1D-myo-inositol 3-phosphate (C04549, C11H18O16P2R2)

## Substrate-product pairs
  1D-myo-Inositol 3-phosphate / 1-Phosphatidyl-1D-myo-inositol 3-phosphate (RC00078)

## Pathways
  Inositol phosphate metabolism (map00562)

## Enzymes
  (EC 2.7.8.-)

## Orthologs
  phosphatidylinositol phosphate synthase (pgsA, K27681)

## Comment
  phosphatidylinositol phosphate synthase

## References
  Morii H et al. A revised biosynthetic pathway for phosphatidylinositol in Mycobacteria. J Biochem 148:593-602 (2010) PMID:20798167
